R-CO-R' (cpd11872) in ModelSEED biochemistry

formula COR2, charge 0, mass 30.0

Formed in:
- NADP + R-CHOH-R' <=> NADPH + H+ + R-CO-R' (rxn06412, EC 1.1.1.184)
- Cyanohydrin <=> HCN + R-CO-R' (rxn13959)
- NAD + Alcohol <=> NADH + H+ + R-CO-R' (rxn14272)
- O2 + R-CHOH-R' <=> H2O2 + R-CO-R' (rxn14369)
- NAD + R-CHOH-R' <=> NADH + H+ + R-CO-R' (rxn14386)